Pathway figure: Immunity pathways in the honey bee
Paper: Climate change-induced stress in the honey bee Apis mellifera L.- a genetic review. Soledad Sagastume, et al. Front Physiol. 2025;16(NA). PMC12484183, F7

Caption: Immunity pathways in the honey bee. The main immunity pathways are represented together with the biotic stressors that are able to activate them: Jak/STAT (Janus Kinase/Signal Transducer and Activator of Transcription), RNAi (RNA interference), Toll via NF-ĸΒ (Nuclear Factor ĸΒ/Dorsal), Imd (immune deficiency) via NF-ĸΒ/Relish, JNK (c-Jun N-terminal kinase), MAPK (Mitogen-Activated Protein Kinases), autophagy, eicosanoid biosynthesis, endocytosis, and melanization and Prophenoloxidase (PPO). Genes involved in abiotic stress induced by climate change are highlighted: red, green, white, purple, and yellow stars indicate an association with heat, nutrition, humidity, UV, and oxidative stress, respectively. Redrawn based on (McMenamin et al., 2018)
